Organism: Pseudomonas aeruginosa PAO1
General function: Involved in hydroxymethyl-, formyl- and related transferase activity
Specific function: Bifunctional enzyme that catalyzes the oxidative decarboxylation of UDP-glucuronic acid (UDP-GlcUA) to UDP-4-keto- arabinose (UDP-Ara4O) and the addition of a formyl group to UDP-4- amino-4-deoxy-L-arabinose (UDP-L-Ara4N) to form UDP-L-4-formamido- arabinose (UDP-L-Ara4FN). The modified arabinose is attached to lipid A and is required for resistance to polymyxin and cationic antimicrobial peptides

Pathways
Amino sugar and nucleotide sugar metabolism (pae00520)

Metabolites
4-Amino-4-deoxy-L-arabinose; Carbon dioxide; Hydrogen ion; N10-Formyl-THF; NAD; NADH; Tetrahydrofolic acid; UDP-4-Deoxy-4-formamido-beta-L-arabinose; UDP-4-Keto-pyranose; UDP-beta-L-Threo-pentapyranos-4-ulose; UDP-Glucuronic acid; UDP-β-L-threo-pentapyranos-4-ulose; Uridine 5''-diphospho-{beta}-4-deoxy-4-amino-L-arabinose; Uridine 5''-diphospho-{beta}-4-deoxy-4-formamido-L-arabinose; Uridine diphosphate glucuronic acid

Gene Ontology
Function: binding; catalytic activity; coenzyme binding; cofactor binding; glycine hydroxymethyltransferase activity; hydroxymethyl-, formyl- and related transferase activity; methyltransferase activity; transferase activity; transferase activity, transferring one-carbon groups
Process: biosynthetic process; cellular metabolic process; metabolic process

Protein: Bifunctional polymyxin resistance protein ArnA (arnA, PA3554); also called Polymyxin resistance protein PmrI, UDP-4-amino-4-deoxy-L-arabinose formyltransferase, ArnAFT, UDP-L-Ara4N formyltransferase, UDP-glucuronic acid oxidase, UDP-4-keto-hexauronic acid decarboxylating, ArnADH, UDP-GlcUA decarboxylase, UDP-glucuronic acid dehydrogenase